PathWhiz reactions with no enzyme recorded

glycine decarboxylase, PLP-dependent, subunit P of glycine cleavage complex => ρ-independent terminator
Promoter => aminomethyltransferase
aminomethyltransferase => Glycine cleavage system
GcvA binding site => Promoter
30S ribosomal subunit protein S21 => 30S ribosomal protein S21
DNA primase => Primase-helicase complex
RNA polymerase sigma factor RpoD =>  RNA polymerase sigma 70
RNA polymerase sigma factor RpoD => ρ-independent terminator
Promoter => 30S ribosomal subunit protein S21
(22α)-hydroxy-5α-campestan-3-one <=> 3-Epi-6-deoxocathesterone
Campesterol => Campest-4-en-3beta-ol
Campest-4-en-3beta-ol => Campest-4-en-3-one
(22R,23R)-22,23-Dihydroxycampesterol => (22R, 23R)-22,23-dihydroxy-campest-4-en-3-one
(5α)-campestan-3-one => Campestanol
Campestanol => 6a-hydroxycampestanol
6a-hydroxycampestanol => 6-Oxocampestanol
(22α)-hydroxy-5α-campestan-3-one => 6-Deoxocathasterone
6-Oxocampestanol => Cathasterone
Qin prophage; cell division inhibition protein => Division inhibition protein DicB
Qin prophage; uncharacterized protein => Uncharacterized protein YdfD
ydfE pseudo => Putative uncharacterized protein YdfE
Qin prophage; putative transposase => Transposase InsD for insertion element IS2 on F plasmid
Qin prophage; putative defective integrase => Putative defective protein IntQ
Qin prophage; putative defective integrase => terminator
Promoter => Qin prophage; cell division inhibition protein
transcriptional regulator => Uncharacterized protein YdfA
hypothetical protein => Uncharacterized protein YdfB
hypothetical 8.3 kD protein => Uncharacterized protein YdfC
hypothetical 8.3 kD protein => terminator
Promoter => transcriptional regulator
ρ-independent terminator => Ribosome maturation factor RimP
tRNA-Met(CAU) => ρ-independent terminator
Translation initiation factor IF-2 => ρ-independent terminator
ρ-independent terminator => 30S ribosome-binding factor
30S ribosomal subunit protein S15 => 30S ribosomal protein S15
30S ribosomal subunit protein S15 => ρ-independent terminator
ρ-independent terminator => polynucleotide phosphorylase/polyadenylase
polynucleotide phosphorylase/polyadenylase => Polyribonucleotide nucleotidyltransferase
polynucleotide phosphorylase/polyadenylase => ρ-independent terminator
Promoter => tRNA-Met(CAU)
L-Arginine + ArgR-L-arginine DNA-binding transcriptional dual regulator => Arginine repressor
arsenical resistance operon transcriptional repressor => Arsenical resistance operon repressor
arsenite/antimonite transporter => Arsenical pump membrane protein
arsenate reductase => Arsenate reductase
Promoter => arsenical resistance operon transcriptional repressor
arsenate reductase => terminator
D-xylose-binding periplasmic protein precursor => D-xylose-binding periplasmic protein
D-xylose transport ATP-binding protein XylG => Xylose import ATP-binding protein XylG
xylose transport permease protein XylH => Xylose transport system permease protein XylH
Promoter => D-xylose-binding periplasmic protein precursor
xylose divergent operon transcriptional activator => xylR
xylose divergent operon transcriptional activator => terminator
mannitol-specific PTS enzyme: IIA, IIB and IIC components => mannitol PTS permease
mannitol-1-phosphate dehydrogenase, NAD-dependent => mannitol-1-phosphate 5-dehydrogenase
Transcriptional repressor MtlR => Mannitol operon repressor
Transcriptional repressor MtlR => ρ-independent terminator
Promoter => mannitol-specific PTS enzyme: IIA, IIB and IIC components
pseudo => Truncated inactive ribonuclease PH
pseudo => ρ-independent terminator
ρ-independent terminator => orotate phosphoribosyltransferase
orotate phosphoribosyltransferase => ρ-independent terminator
Promoter => pseudo
DNA-directed RNA polymerase omega protein => DNA-directed RNA polymerase subunit omega
bifunctional (p)ppGpp synthetase II/ guanosine-3',5'-bis pyrophosphate 3'-pyrophosphohydrolase => Bifunctional (p)ppGpp synthase/hydrolase SpoT
tRNA mG18-2'-O-methyltransferase, SAM-dependent => tRNA (guanosine(18)-2'-O)-methyltransferase
ATP-dependent DNA helicase => ATP-dependent DNA helicase RecG
Promoter => DNA-directed RNA polymerase omega protein
ATP-dependent DNA helicase => terminator
Chromosomal replication initiator protein DnaA => dnaA
Promoter => Chromosomal replication initiator protein DnaA
dnaA binding site => Promoter
ArgP binding site => dnaA binding site
DNA replication and repair protein RecF => terminator
cystathionine γ-synthase, PLP-dependent => O-succinylhomoserine(thiol)-lyase / O-succinylhomoserine lyase
Bifunctional aspartokinase/homoserine dehydrogenase 2 => aspartate kinase / homoserine dehydrogenase
Bifunctional aspartokinase/homoserine dehydrogenase 2 => ρ-independent terminator
Promoter => cystathionine γ-synthase, PLP-dependent
PhoP binding site => Promoter
metJ binding site => PhoP binding site
(22R, 23R)-22,23-dihydroxy-campest-4-en-3-one => 3-Dehydro-6-deoxo-teasterone
3-Dehydro-6-deoxo-teasterone <=> 6-Deoxotyphasterol
3-Dehydroteasterone => 2-Deoxycastasterone
D-Glucose + Maleic acid => Pyruvic acid
D-Glucose + Glucose 6-phosphate => Pyruvic acid
eukaryotic initiation elongation factor 5a => DEOXYHYPUSINE EUKARYOTIC INITIATION ELONGATION FACTOR 5A
Gibberellin A12 aldehyde => Gibberellin A53 aldehyde
Gibberellin A12 => Gibberellin A53
Gibberellin A53 aldehyde => Gibberellin A53
gibberellin A15 => Gibberellin A44
gibberellin A24 => Gibberellin A19
gibberellin A9 => gibberellin A20
Violaxanthin => 9-cis-Violaxanthin
abscisic aldehyde => Abscisic alcohol
Abscisic alcohol => Abscisic acid
8'-hydroxyabscisate <=> phaseic acid
phaseic acid => Dihydrophaseic acid
Glucosa => Glucosa 6-fosfato
Glucosa 6-fosfato => Glucosa 1-fosfato
Glucosa 1-fosfato => Uridine diphosphate glucose
dTDP-β-L-rhamnose <=> dTDP-L-dihydrostreptose
O-(1->4)-alpha-L-Dihydrostreptosyl-streptidine 6-phosphate + dTDP <=> Dihydrostreptomycin-6P
Dihydrostreptomycin-6P + NAD <=> Streptomycin 6-phosphate + NADH + Hydrogen Ion
Glucose 1-phosphate + nucleoside triphosphate + Amino group donor + Activated methyl group <=> NDP-N-methyl-L-glucosamine + Phosphate
O-(1->4)-alpha-L-Dihydrostreptosyl-streptidine 6-phosphate + NDP-N-methyl-L-glucosamine <=> Dihydrostreptomycin-6P + Nucleoside diphosphate
Clavaminic acid <=> Clavulanate-9-aldehyde
9,14-Decaketide intermediate 1 <=> Tetracenomycin F2 + [Acyl-carrier protein]
2 Hydrogen Ion + Oxygen + 2 Reduced adrenal ferredoxin + Cytochrome P450 11B2 => Aldosterone + 2 Oxidized adrenal ferredoxin + Water
O-Carbamoyl-deacetylcephalosporin C + Oxoglutaric acid + Oxygen <=> 7a-Hydroxy-O-carbamoyl-deacetylcephalosporin C + Succinate + Carbon dioxide
3-Sulfinoalanine => L- cysteate
3-Sulfinoalanine => L-cysteate
3-Sulfinoalanine => L-Cysteate
Hypotaurine => Taurine
Dextrin => D-Glucose
Protein C-terminal S-farnesyl-L-cysteine methyl ester => Farnesylcysteine
Dehydrodolichol pyrophosphate => Ditrans,polycis-Polyprenol
INSIG/SCAP/SREBF => SCAP/SREBF + Insulin-induced gene 1 protein
(5R)-Carbapenem-3-carboxylate + L-Cysteine <=> Carbapenem biosynthesis intermediate 1 + Carbon dioxide
Sterol regulatory element-binding protein 1 + Promoter => [Sterol regulatory element-binding protein 1:Promoter]
Carbapenem biosynthesis intermediate 5 <=> 2,3-Dihydrothienamycin
L-Glutamic γ-semialdehyde <=> 1-Pyrroline-5-carboxylic acid + Water
Carbapenem biosynthesis intermediate 5 <=> 8-Dehydroxythienamycin
8-Dehydroxythienamycin <=> Thienamycin
Carbapenem biosynthesis intermediate 2 <=> Carbapenem biosynthesis intermediate 3
Carbapenem biosynthesis intermediate 3 <=> Carbapenem biosynthesis intermediate 4
Carbapenem biosynthesis intermediate 4 <=> Carbapenem biosynthesis intermediate 5
Carbapenem biosynthesis intermediate 3 <=> Northienamycin
Carbapenem biosynthesis intermediate 6 + Pantetheine <=> OA-6129 A
4-Coumaryl alcohol => Caffeyl alcohol
Feruloyl-CoA => 5-Hydroxyferuloyl-CoA
Coumaroyl-CoA => N1,N5,N10-Tricoumaroyl spermidine
Gibberellin A12 7-aldehyde => Gibberellin A53 aldehyde
Gibberellin A15 open lactone  => gibberellin A44 open lactone
gibberellin A9 => Gibberellin A20